Curated chemical-gene interactions, Comparative Toxicogenomics Database (part 33 of 110)
Organism: Homo sapiens

- [NOG protein co-treated with Phenylmercuric Acetate co-treated with the compound co-treated with 4-(5-benzo(1,3)dioxol-5-yl-4-pyridin-2-yl-1H-imidazol-2-yl)benzamide] results in decreased expression of FBXL20 mRNA (PMID 27188386)
- [NOG protein co-treated with Valproic Acid co-treated with the compound co-treated with 4-(5-benzo(1,3)dioxol-5-yl-4-pyridin-2-yl-1H-imidazol-2-yl)benzamide] results in decreased expression of FBXL20 mRNA (PMID 27188386)
- [NOG protein co-treated with entinostat co-treated with the compound co-treated with 4-(5-benzo(1,3)dioxol-5-yl-4-pyridin-2-yl-1H-imidazol-2-yl)benzamide] results in increased expression of FBXL21P mRNA (PMID 27188386)
- [NOG protein co-treated with Valproic Acid co-treated with the compound co-treated with 4-(5-benzo(1,3)dioxol-5-yl-4-pyridin-2-yl-1H-imidazol-2-yl)benzamide] results in increased expression of FBXL21P mRNA (PMID 27188386)
- [NOG protein co-treated with Valproic Acid co-treated with the compound co-treated with 4-(5-benzo(1,3)dioxol-5-yl-4-pyridin-2-yl-1H-imidazol-2-yl)benzamide] results in decreased expression of FBXO11 mRNA (PMID 27188386)
- [NOG protein co-treated with Phenylmercuric Acetate co-treated with the compound co-treated with 4-(5-benzo(1,3)dioxol-5-yl-4-pyridin-2-yl-1H-imidazol-2-yl)benzamide] results in decreased expression of FBXO16 mRNA (PMID 27188386)
- [NOG protein co-treated with trichostatin A co-treated with the compound co-treated with 4-(5-benzo(1,3)dioxol-5-yl-4-pyridin-2-yl-1H-imidazol-2-yl)benzamide] results in decreased expression of FBXO16 mRNA (PMID 27188386)
- [NOG protein co-treated with Valproic Acid co-treated with the compound co-treated with 4-(5-benzo(1,3)dioxol-5-yl-4-pyridin-2-yl-1H-imidazol-2-yl)benzamide] results in decreased expression of FBXO16 mRNA (PMID 27188386)
- [NOG protein co-treated with Vorinostat co-treated with the compound co-treated with 4-(5-benzo(1,3)dioxol-5-yl-4-pyridin-2-yl-1H-imidazol-2-yl)benzamide] results in decreased expression of FBXO16 mRNA (PMID 27188386)
- [NOG protein co-treated with entinostat co-treated with the compound co-treated with 4-(5-benzo(1,3)dioxol-5-yl-4-pyridin-2-yl-1H-imidazol-2-yl)benzamide] results in increased expression of FBXO2 mRNA (PMID 27188386)
- [NOG protein co-treated with Panobinostat co-treated with the compound co-treated with 4-(5-benzo(1,3)dioxol-5-yl-4-pyridin-2-yl-1H-imidazol-2-yl)benzamide] results in increased expression of FBXO2 mRNA (PMID 27188386)
- [NOG protein co-treated with Valproic Acid co-treated with the compound co-treated with 4-(5-benzo(1,3)dioxol-5-yl-4-pyridin-2-yl-1H-imidazol-2-yl)benzamide] results in increased expression of FBXO2 mRNA (PMID 27188386)
- [NOG protein co-treated with Valproic Acid co-treated with the compound co-treated with 4-(5-benzo(1,3)dioxol-5-yl-4-pyridin-2-yl-1H-imidazol-2-yl)benzamide] results in increased expression of FBXO25 mRNA (PMID 27188386)
- [NOG protein co-treated with p-Chloromercuribenzoic Acid co-treated with the compound co-treated with 4-(5-benzo(1,3)dioxol-5-yl-4-pyridin-2-yl-1H-imidazol-2-yl)benzamide] results in decreased expression of FBXO3 mRNA (PMID 27188386)
- [NOG protein co-treated with Phenylmercuric Acetate co-treated with the compound co-treated with 4-(5-benzo(1,3)dioxol-5-yl-4-pyridin-2-yl-1H-imidazol-2-yl)benzamide] results in decreased expression of FBXO31 mRNA (PMID 27188386)
- [NOG protein co-treated with belinostat co-treated with the compound co-treated with 4-(5-benzo(1,3)dioxol-5-yl-4-pyridin-2-yl-1H-imidazol-2-yl)benzamide] results in decreased expression of FBXO43 mRNA (PMID 27188386)
- [NOG protein co-treated with Phenylmercuric Acetate co-treated with the compound co-treated with 4-(5-benzo(1,3)dioxol-5-yl-4-pyridin-2-yl-1H-imidazol-2-yl)benzamide] results in decreased expression of FBXO5 mRNA (PMID 27188386)
- [NOG protein co-treated with trichostatin A co-treated with the compound co-treated with 4-(5-benzo(1,3)dioxol-5-yl-4-pyridin-2-yl-1H-imidazol-2-yl)benzamide] results in decreased expression of FBXO5 mRNA (PMID 27188386)
- [NOG protein co-treated with entinostat co-treated with the compound co-treated with 4-(5-benzo(1,3)dioxol-5-yl-4-pyridin-2-yl-1H-imidazol-2-yl)benzamide] results in decreased expression of FBXO9 mRNA (PMID 27188386)
- [NOG protein co-treated with mercuric bromide co-treated with the compound co-treated with 4-(5-benzo(1,3)dioxol-5-yl-4-pyridin-2-yl-1H-imidazol-2-yl)benzamide] results in decreased expression of FBXO9 mRNA (PMID 27188386)
- [NOG protein co-treated with Panobinostat co-treated with the compound co-treated with 4-(5-benzo(1,3)dioxol-5-yl-4-pyridin-2-yl-1H-imidazol-2-yl)benzamide] results in decreased expression of FBXO9 mRNA (PMID 27188386)
- [NOG protein co-treated with p-Chloromercuribenzoic Acid co-treated with the compound co-treated with 4-(5-benzo(1,3)dioxol-5-yl-4-pyridin-2-yl-1H-imidazol-2-yl)benzamide] results in decreased expression of FBXO9 mRNA (PMID 27188386)
- [NOG protein co-treated with Phenylmercuric Acetate co-treated with the compound co-treated with 4-(5-benzo(1,3)dioxol-5-yl-4-pyridin-2-yl-1H-imidazol-2-yl)benzamide] affects the expression of FBXO9 mRNA (PMID 27188386)
- [NOG protein co-treated with Valproic Acid co-treated with the compound co-treated with 4-(5-benzo(1,3)dioxol-5-yl-4-pyridin-2-yl-1H-imidazol-2-yl)benzamide] results in decreased expression of FBXO9 mRNA (PMID 27188386)
- [NOG protein co-treated with Phenylmercuric Acetate co-treated with the compound co-treated with 4-(5-benzo(1,3)dioxol-5-yl-4-pyridin-2-yl-1H-imidazol-2-yl)benzamide] results in decreased expression of FBXW4 mRNA (PMID 27188386)
- [NOG protein co-treated with Valproic Acid co-treated with the compound co-treated with 4-(5-benzo(1,3)dioxol-5-yl-4-pyridin-2-yl-1H-imidazol-2-yl)benzamide] results in decreased expression of FBXW4 mRNA (PMID 27188386)
- [NOG protein co-treated with Phenylmercuric Acetate co-treated with the compound co-treated with 4-(5-benzo(1,3)dioxol-5-yl-4-pyridin-2-yl-1H-imidazol-2-yl)benzamide] results in decreased expression of FCF1 mRNA (PMID 27188386)
- [NOG protein co-treated with Phenylmercuric Acetate co-treated with the compound co-treated with 4-(5-benzo(1,3)dioxol-5-yl-4-pyridin-2-yl-1H-imidazol-2-yl)benzamide] results in decreased expression of FCHSD2 mRNA (PMID 27188386)
- [NOG protein co-treated with trichostatin A co-treated with the compound co-treated with 4-(5-benzo(1,3)dioxol-5-yl-4-pyridin-2-yl-1H-imidazol-2-yl)benzamide] results in decreased expression of FCHSD2 mRNA (PMID 27188386)
- [NOG protein co-treated with p-Chloromercuribenzoic Acid co-treated with the compound co-treated with 4-(5-benzo(1,3)dioxol-5-yl-4-pyridin-2-yl-1H-imidazol-2-yl)benzamide] results in decreased expression of FDFT1 mRNA (PMID 27188386)
- [NOG protein co-treated with Phenylmercuric Acetate co-treated with the compound co-treated with 4-(5-benzo(1,3)dioxol-5-yl-4-pyridin-2-yl-1H-imidazol-2-yl)benzamide] results in decreased expression of FDFT1 mRNA (PMID 27188386)
- [NOG protein co-treated with entinostat co-treated with the compound co-treated with 4-(5-benzo(1,3)dioxol-5-yl-4-pyridin-2-yl-1H-imidazol-2-yl)benzamide] results in increased expression of FDXR mRNA (PMID 27188386)
- [NOG protein co-treated with mercuric bromide co-treated with the compound co-treated with 4-(5-benzo(1,3)dioxol-5-yl-4-pyridin-2-yl-1H-imidazol-2-yl)benzamide] results in increased expression of FECH mRNA (PMID 27188386)
- [NOG protein co-treated with p-Chloromercuribenzoic Acid co-treated with the compound co-treated with 4-(5-benzo(1,3)dioxol-5-yl-4-pyridin-2-yl-1H-imidazol-2-yl)benzamide] results in increased expression of FECH mRNA (PMID 27188386)
- [NOG protein co-treated with Phenylmercuric Acetate co-treated with the compound co-treated with 4-(5-benzo(1,3)dioxol-5-yl-4-pyridin-2-yl-1H-imidazol-2-yl)benzamide] results in increased expression of FECH mRNA (PMID 27188386)
- [NOG protein co-treated with Phenylmercuric Acetate co-treated with the compound co-treated with 4-(5-benzo(1,3)dioxol-5-yl-4-pyridin-2-yl-1H-imidazol-2-yl)benzamide] results in increased expression of FER mRNA (PMID 27188386)
- [NOG protein co-treated with trichostatin A co-treated with the compound co-treated with 4-(5-benzo(1,3)dioxol-5-yl-4-pyridin-2-yl-1H-imidazol-2-yl)benzamide] results in increased expression of FER mRNA (PMID 27188386)
- [NOG protein co-treated with Valproic Acid co-treated with the compound co-treated with 4-(5-benzo(1,3)dioxol-5-yl-4-pyridin-2-yl-1H-imidazol-2-yl)benzamide] results in increased expression of FER mRNA (PMID 27188386)
- [NOG protein co-treated with entinostat co-treated with the compound co-treated with 4-(5-benzo(1,3)dioxol-5-yl-4-pyridin-2-yl-1H-imidazol-2-yl)benzamide] results in increased expression of FERMT1 mRNA (PMID 27188386)
- [NOG protein co-treated with Panobinostat co-treated with the compound co-treated with 4-(5-benzo(1,3)dioxol-5-yl-4-pyridin-2-yl-1H-imidazol-2-yl)benzamide] results in increased expression of FERMT1 mRNA (PMID 27188386)
- [NOG protein co-treated with Phenylmercuric Acetate co-treated with the compound co-treated with 4-(5-benzo(1,3)dioxol-5-yl-4-pyridin-2-yl-1H-imidazol-2-yl)benzamide] results in increased expression of FERMT1 mRNA (PMID 27188386)
- [NOG protein co-treated with trichostatin A co-treated with the compound co-treated with 4-(5-benzo(1,3)dioxol-5-yl-4-pyridin-2-yl-1H-imidazol-2-yl)benzamide] results in increased expression of FERMT1 mRNA (PMID 27188386)
- [NOG protein co-treated with Valproic Acid co-treated with the compound co-treated with 4-(5-benzo(1,3)dioxol-5-yl-4-pyridin-2-yl-1H-imidazol-2-yl)benzamide] results in increased expression of FERMT1 mRNA (PMID 27188386)
- [NOG protein co-treated with mercuric bromide co-treated with the compound co-treated with 4-(5-benzo(1,3)dioxol-5-yl-4-pyridin-2-yl-1H-imidazol-2-yl)benzamide] results in decreased expression of FEZ1 mRNA (PMID 27188386)
- [NOG protein co-treated with Panobinostat co-treated with the compound co-treated with 4-(5-benzo(1,3)dioxol-5-yl-4-pyridin-2-yl-1H-imidazol-2-yl)benzamide] results in decreased expression of FEZ1 mRNA (PMID 27188386)
- [NOG protein co-treated with p-Chloromercuribenzoic Acid co-treated with the compound co-treated with 4-(5-benzo(1,3)dioxol-5-yl-4-pyridin-2-yl-1H-imidazol-2-yl)benzamide] results in decreased expression of FEZ1 mRNA (PMID 27188386)
- [NOG protein co-treated with Phenylmercuric Acetate co-treated with the compound co-treated with 4-(5-benzo(1,3)dioxol-5-yl-4-pyridin-2-yl-1H-imidazol-2-yl)benzamide] results in decreased expression of FEZ1 mRNA (PMID 27188386)
- [NOG protein co-treated with trichostatin A co-treated with the compound co-treated with 4-(5-benzo(1,3)dioxol-5-yl-4-pyridin-2-yl-1H-imidazol-2-yl)benzamide] results in decreased expression of FEZ1 mRNA (PMID 27188386)
- [NOG protein co-treated with Valproic Acid co-treated with the compound co-treated with 4-(5-benzo(1,3)dioxol-5-yl-4-pyridin-2-yl-1H-imidazol-2-yl)benzamide] results in decreased expression of FEZ1 mRNA (PMID 27188386)
- [NOG protein co-treated with entinostat co-treated with the compound co-treated with 4-(5-benzo(1,3)dioxol-5-yl-4-pyridin-2-yl-1H-imidazol-2-yl)benzamide] results in decreased expression of FEZF2 mRNA (PMID 27188386)
- [NOG protein co-treated with mercuric bromide co-treated with the compound co-treated with 4-(5-benzo(1,3)dioxol-5-yl-4-pyridin-2-yl-1H-imidazol-2-yl)benzamide] results in decreased expression of FEZF2 mRNA (PMID 27188386)
- [NOG protein co-treated with Panobinostat co-treated with the compound co-treated with 4-(5-benzo(1,3)dioxol-5-yl-4-pyridin-2-yl-1H-imidazol-2-yl)benzamide] results in decreased expression of FEZF2 mRNA (PMID 27188386)
- [NOG protein co-treated with p-Chloromercuribenzoic Acid co-treated with the compound co-treated with 4-(5-benzo(1,3)dioxol-5-yl-4-pyridin-2-yl-1H-imidazol-2-yl)benzamide] results in decreased expression of FEZF2 mRNA (PMID 27188386)
- [NOG protein co-treated with Phenylmercuric Acetate co-treated with the compound co-treated with 4-(5-benzo(1,3)dioxol-5-yl-4-pyridin-2-yl-1H-imidazol-2-yl)benzamide] results in decreased expression of FEZF2 mRNA (PMID 27188386)
- [NOG protein co-treated with trichostatin A co-treated with the compound co-treated with 4-(5-benzo(1,3)dioxol-5-yl-4-pyridin-2-yl-1H-imidazol-2-yl)benzamide] results in decreased expression of FEZF2 mRNA (PMID 27188386)
- [NOG protein co-treated with Valproic Acid co-treated with the compound co-treated with 4-(5-benzo(1,3)dioxol-5-yl-4-pyridin-2-yl-1H-imidazol-2-yl)benzamide] results in decreased expression of FEZF2 mRNA (PMID 27188386)
- [NOG protein co-treated with Vorinostat co-treated with the compound co-treated with 4-(5-benzo(1,3)dioxol-5-yl-4-pyridin-2-yl-1H-imidazol-2-yl)benzamide] results in decreased expression of FEZF2 mRNA (PMID 27188386)
- [NOG protein co-treated with mercuric bromide co-treated with the compound co-treated with 4-(5-benzo(1,3)dioxol-5-yl-4-pyridin-2-yl-1H-imidazol-2-yl)benzamide] results in increased expression of FGB mRNA (PMID 27188386)
- [NOG protein co-treated with Phenylmercuric Acetate co-treated with the compound co-treated with 4-(5-benzo(1,3)dioxol-5-yl-4-pyridin-2-yl-1H-imidazol-2-yl)benzamide] results in increased expression of FGB mRNA (PMID 27188386)
- [NOG protein co-treated with Valproic Acid co-treated with the compound co-treated with 4-(5-benzo(1,3)dioxol-5-yl-4-pyridin-2-yl-1H-imidazol-2-yl)benzamide] results in decreased expression of FGB mRNA (PMID 27188386)
- [NOG protein co-treated with Valproic Acid co-treated with the compound co-treated with 4-(5-benzo(1,3)dioxol-5-yl-4-pyridin-2-yl-1H-imidazol-2-yl)benzamide] results in increased expression of FGD3 mRNA (PMID 27188386)
- [NOG protein co-treated with Phenylmercuric Acetate co-treated with the compound co-treated with 4-(5-benzo(1,3)dioxol-5-yl-4-pyridin-2-yl-1H-imidazol-2-yl)benzamide] results in decreased expression of FGD4 mRNA (PMID 27188386)
- [NOG protein co-treated with Valproic Acid co-treated with the compound co-treated with 4-(5-benzo(1,3)dioxol-5-yl-4-pyridin-2-yl-1H-imidazol-2-yl)benzamide] results in decreased expression of FGD4 mRNA (PMID 27188386)
- [NOG protein co-treated with entinostat co-treated with the compound co-treated with 4-(5-benzo(1,3)dioxol-5-yl-4-pyridin-2-yl-1H-imidazol-2-yl)benzamide] results in increased expression of FGD5 mRNA (PMID 27188386)
- [NOG protein co-treated with Panobinostat co-treated with the compound co-treated with 4-(5-benzo(1,3)dioxol-5-yl-4-pyridin-2-yl-1H-imidazol-2-yl)benzamide] results in increased expression of FGD5 mRNA (PMID 27188386)
- [NOG protein co-treated with Phenylmercuric Acetate co-treated with the compound co-treated with 4-(5-benzo(1,3)dioxol-5-yl-4-pyridin-2-yl-1H-imidazol-2-yl)benzamide] results in increased expression of FGD5 mRNA (PMID 27188386)
- [NOG protein co-treated with trichostatin A co-treated with the compound co-treated with 4-(5-benzo(1,3)dioxol-5-yl-4-pyridin-2-yl-1H-imidazol-2-yl)benzamide] results in increased expression of FGD5 mRNA (PMID 27188386)
- [NOG protein co-treated with Valproic Acid co-treated with the compound co-treated with 4-(5-benzo(1,3)dioxol-5-yl-4-pyridin-2-yl-1H-imidazol-2-yl)benzamide] results in increased expression of FGD5 mRNA (PMID 27188386)
- [NOG protein co-treated with Phenylmercuric Acetate co-treated with the compound co-treated with 4-(5-benzo(1,3)dioxol-5-yl-4-pyridin-2-yl-1H-imidazol-2-yl)benzamide] results in increased expression of FGD6 mRNA (PMID 27188386)
- [NOG protein co-treated with Valproic Acid co-treated with the compound co-treated with 4-(5-benzo(1,3)dioxol-5-yl-4-pyridin-2-yl-1H-imidazol-2-yl)benzamide] results in increased expression of FGF1 mRNA (PMID 27188386)
- [NOG protein co-treated with entinostat co-treated with the compound co-treated with 4-(5-benzo(1,3)dioxol-5-yl-4-pyridin-2-yl-1H-imidazol-2-yl)benzamide] results in increased expression of FGF11 mRNA (PMID 27188386)
- [NOG protein co-treated with trichostatin A co-treated with the compound co-treated with 4-(5-benzo(1,3)dioxol-5-yl-4-pyridin-2-yl-1H-imidazol-2-yl)benzamide] results in decreased expression of FGF12 mRNA (PMID 27188386)
- [NOG protein co-treated with trichostatin A co-treated with the compound co-treated with 4-(5-benzo(1,3)dioxol-5-yl-4-pyridin-2-yl-1H-imidazol-2-yl)benzamide] results in decreased expression of FGF13 mRNA (PMID 27188386)
- [NOG protein co-treated with Phenylmercuric Acetate co-treated with the compound co-treated with 4-(5-benzo(1,3)dioxol-5-yl-4-pyridin-2-yl-1H-imidazol-2-yl)benzamide] results in decreased expression of FGF13-AS1 mRNA (PMID 27188386)
- [NOG protein co-treated with Valproic Acid co-treated with the compound co-treated with 4-(5-benzo(1,3)dioxol-5-yl-4-pyridin-2-yl-1H-imidazol-2-yl)benzamide] results in decreased expression of FGF13-AS1 mRNA (PMID 27188386)
- [NOG protein co-treated with Phenylmercuric Acetate co-treated with the compound co-treated with 4-(5-benzo(1,3)dioxol-5-yl-4-pyridin-2-yl-1H-imidazol-2-yl)benzamide] results in decreased expression of FGF14 mRNA (PMID 27188386)
- [NOG protein co-treated with Phenylmercuric Acetate co-treated with the compound co-treated with 4-(5-benzo(1,3)dioxol-5-yl-4-pyridin-2-yl-1H-imidazol-2-yl)benzamide] results in decreased expression of FGF14-AS2 mRNA (PMID 27188386)
- [NOG protein co-treated with trichostatin A co-treated with the compound co-treated with 4-(5-benzo(1,3)dioxol-5-yl-4-pyridin-2-yl-1H-imidazol-2-yl)benzamide] results in decreased expression of FGF14-AS2 mRNA (PMID 27188386)
- [NOG protein co-treated with entinostat co-treated with the compound co-treated with 4-(5-benzo(1,3)dioxol-5-yl-4-pyridin-2-yl-1H-imidazol-2-yl)benzamide] results in increased expression of FGF18 mRNA (PMID 27188386)
- [NOG protein co-treated with Panobinostat co-treated with the compound co-treated with 4-(5-benzo(1,3)dioxol-5-yl-4-pyridin-2-yl-1H-imidazol-2-yl)benzamide] results in increased expression of FGF18 mRNA (PMID 27188386)
- [NOG protein co-treated with Phenylmercuric Acetate co-treated with the compound co-treated with 4-(5-benzo(1,3)dioxol-5-yl-4-pyridin-2-yl-1H-imidazol-2-yl)benzamide] results in increased expression of FGF18 mRNA (PMID 27188386)
- [NOG protein co-treated with entinostat co-treated with the compound co-treated with 4-(5-benzo(1,3)dioxol-5-yl-4-pyridin-2-yl-1H-imidazol-2-yl)benzamide] results in increased expression of FGF19 mRNA (PMID 27188386)
- [NOG protein co-treated with Panobinostat co-treated with the compound co-treated with 4-(5-benzo(1,3)dioxol-5-yl-4-pyridin-2-yl-1H-imidazol-2-yl)benzamide] results in increased expression of FGF19 mRNA (PMID 27188386)
- [NOG protein co-treated with entinostat co-treated with the compound co-treated with 4-(5-benzo(1,3)dioxol-5-yl-4-pyridin-2-yl-1H-imidazol-2-yl)benzamide] results in increased expression of FGF2 mRNA (PMID 27188386)
- the compound inhibits the reaction [nuciferine results in increased expression of FGF21 mRNA] (PMID 35565866)
- [NOG protein co-treated with belinostat co-treated with the compound co-treated with 4-(5-benzo(1,3)dioxol-5-yl-4-pyridin-2-yl-1H-imidazol-2-yl)benzamide] results in increased expression of FGF4 mRNA (PMID 27188386)
- [NOG protein co-treated with entinostat co-treated with the compound co-treated with 4-(5-benzo(1,3)dioxol-5-yl-4-pyridin-2-yl-1H-imidazol-2-yl)benzamide] results in increased expression of FGF4 mRNA (PMID 27188386)
- [NOG protein co-treated with entinostat co-treated with the compound co-treated with 4-(5-benzo(1,3)dioxol-5-yl-4-pyridin-2-yl-1H-imidazol-2-yl)benzamide] results in decreased expression of FGF8 mRNA (PMID 27188386)
- [NOG protein co-treated with Panobinostat co-treated with the compound co-treated with 4-(5-benzo(1,3)dioxol-5-yl-4-pyridin-2-yl-1H-imidazol-2-yl)benzamide] results in decreased expression of FGF8 mRNA (PMID 27188386)
- [NOG protein co-treated with Phenylmercuric Acetate co-treated with the compound co-treated with 4-(5-benzo(1,3)dioxol-5-yl-4-pyridin-2-yl-1H-imidazol-2-yl)benzamide] results in decreased expression of FGF8 mRNA (PMID 27188386)
- [NOG protein co-treated with trichostatin A co-treated with the compound co-treated with 4-(5-benzo(1,3)dioxol-5-yl-4-pyridin-2-yl-1H-imidazol-2-yl)benzamide] results in decreased expression of FGF8 mRNA (PMID 27188386)
- [NOG protein co-treated with belinostat co-treated with the compound co-treated with 4-(5-benzo(1,3)dioxol-5-yl-4-pyridin-2-yl-1H-imidazol-2-yl)benzamide] results in decreased expression of FGF9 mRNA (PMID 27188386)
- [NOG protein co-treated with entinostat co-treated with the compound co-treated with 4-(5-benzo(1,3)dioxol-5-yl-4-pyridin-2-yl-1H-imidazol-2-yl)benzamide] results in decreased expression of FGF9 mRNA (PMID 27188386)
- [NOG protein co-treated with mercuric bromide co-treated with the compound co-treated with 4-(5-benzo(1,3)dioxol-5-yl-4-pyridin-2-yl-1H-imidazol-2-yl)benzamide] results in decreased expression of FGF9 mRNA (PMID 27188386)
- [NOG protein co-treated with Panobinostat co-treated with the compound co-treated with 4-(5-benzo(1,3)dioxol-5-yl-4-pyridin-2-yl-1H-imidazol-2-yl)benzamide] results in decreased expression of FGF9 mRNA (PMID 27188386)
- [NOG protein co-treated with p-Chloromercuribenzoic Acid co-treated with the compound co-treated with 4-(5-benzo(1,3)dioxol-5-yl-4-pyridin-2-yl-1H-imidazol-2-yl)benzamide] results in decreased expression of FGF9 mRNA (PMID 27188386)
- [NOG protein co-treated with Phenylmercuric Acetate co-treated with the compound co-treated with 4-(5-benzo(1,3)dioxol-5-yl-4-pyridin-2-yl-1H-imidazol-2-yl)benzamide] results in decreased expression of FGF9 mRNA (PMID 27188386)
- [NOG protein co-treated with trichostatin A co-treated with the compound co-treated with 4-(5-benzo(1,3)dioxol-5-yl-4-pyridin-2-yl-1H-imidazol-2-yl)benzamide] results in decreased expression of FGF9 mRNA (PMID 27188386)
- [NOG protein co-treated with Valproic Acid co-treated with the compound co-treated with 4-(5-benzo(1,3)dioxol-5-yl-4-pyridin-2-yl-1H-imidazol-2-yl)benzamide] results in decreased expression of FGF9 mRNA (PMID 27188386)
- [NOG protein co-treated with Vorinostat co-treated with the compound co-treated with 4-(5-benzo(1,3)dioxol-5-yl-4-pyridin-2-yl-1H-imidazol-2-yl)benzamide] results in decreased expression of FGF9 mRNA (PMID 27188386)
- [NOG protein co-treated with entinostat co-treated with the compound co-treated with 4-(5-benzo(1,3)dioxol-5-yl-4-pyridin-2-yl-1H-imidazol-2-yl)benzamide] results in increased expression of FGFBP3 mRNA (PMID 27188386)
- [NOG protein co-treated with methylmercuric chloride co-treated with the compound co-treated with 4-(5-benzo(1,3)dioxol-5-yl-4-pyridin-2-yl-1H-imidazol-2-yl)benzamide] results in increased expression of FGFBP3 mRNA (PMID 27188386)
- [NOG protein co-treated with Panobinostat co-treated with the compound co-treated with 4-(5-benzo(1,3)dioxol-5-yl-4-pyridin-2-yl-1H-imidazol-2-yl)benzamide] results in increased expression of FGFBP3 mRNA (PMID 27188386)
- [NOG protein co-treated with trichostatin A co-treated with the compound co-treated with 4-(5-benzo(1,3)dioxol-5-yl-4-pyridin-2-yl-1H-imidazol-2-yl)benzamide] results in increased expression of FGFBP3 mRNA (PMID 27188386)
- [NOG protein co-treated with Valproic Acid co-treated with the compound co-treated with 4-(5-benzo(1,3)dioxol-5-yl-4-pyridin-2-yl-1H-imidazol-2-yl)benzamide] results in increased expression of FGFBP3 mRNA (PMID 27188386)
- [NOG protein co-treated with entinostat co-treated with the compound co-treated with 4-(5-benzo(1,3)dioxol-5-yl-4-pyridin-2-yl-1H-imidazol-2-yl)benzamide] results in increased expression of FGFR1 mRNA (PMID 27188386)
- [NOG protein co-treated with Vorinostat co-treated with the compound co-treated with 4-(5-benzo(1,3)dioxol-5-yl-4-pyridin-2-yl-1H-imidazol-2-yl)benzamide] results in decreased expression of FGFR1 mRNA (PMID 27188386)
- [NOG protein co-treated with entinostat co-treated with the compound co-treated with 4-(5-benzo(1,3)dioxol-5-yl-4-pyridin-2-yl-1H-imidazol-2-yl)benzamide] results in increased expression of FGFR3 mRNA (PMID 27188386)
- [NOG protein co-treated with methylmercuric chloride co-treated with the compound co-treated with 4-(5-benzo(1,3)dioxol-5-yl-4-pyridin-2-yl-1H-imidazol-2-yl)benzamide] results in increased expression of FGFR3 mRNA (PMID 27188386)
- [NOG protein co-treated with Panobinostat co-treated with the compound co-treated with 4-(5-benzo(1,3)dioxol-5-yl-4-pyridin-2-yl-1H-imidazol-2-yl)benzamide] results in increased expression of FGFR3 mRNA (PMID 27188386)
- [NOG protein co-treated with trichostatin A co-treated with the compound co-treated with 4-(5-benzo(1,3)dioxol-5-yl-4-pyridin-2-yl-1H-imidazol-2-yl)benzamide] results in increased expression of FGFR3 mRNA (PMID 27188386)
- [NOG protein co-treated with Phenylmercuric Acetate co-treated with the compound co-treated with 4-(5-benzo(1,3)dioxol-5-yl-4-pyridin-2-yl-1H-imidazol-2-yl)benzamide] results in decreased expression of FGFR4 mRNA (PMID 27188386)
- [NOG protein co-treated with Phenylmercuric Acetate co-treated with the compound co-treated with 4-(5-benzo(1,3)dioxol-5-yl-4-pyridin-2-yl-1H-imidazol-2-yl)benzamide] results in increased expression of FGG mRNA (PMID 27188386)
- [NOG protein co-treated with trichostatin A co-treated with the compound co-treated with 4-(5-benzo(1,3)dioxol-5-yl-4-pyridin-2-yl-1H-imidazol-2-yl)benzamide] results in increased expression of FH mRNA (PMID 27188386)
- [NOG protein co-treated with Valproic Acid co-treated with the compound co-treated with 4-(5-benzo(1,3)dioxol-5-yl-4-pyridin-2-yl-1H-imidazol-2-yl)benzamide] results in increased expression of FH mRNA (PMID 27188386)
- [NOG protein co-treated with Valproic Acid co-treated with the compound co-treated with 4-(5-benzo(1,3)dioxol-5-yl-4-pyridin-2-yl-1H-imidazol-2-yl)benzamide] results in increased expression of FHDC1 mRNA (PMID 27188386)
- [NOG protein co-treated with Valproic Acid co-treated with the compound co-treated with 4-(5-benzo(1,3)dioxol-5-yl-4-pyridin-2-yl-1H-imidazol-2-yl)benzamide] results in decreased expression of FHIP2A mRNA (PMID 27188386)
- [NOG protein co-treated with Valproic Acid co-treated with the compound co-treated with 4-(5-benzo(1,3)dioxol-5-yl-4-pyridin-2-yl-1H-imidazol-2-yl)benzamide] results in decreased expression of FHIP2B mRNA (PMID 27188386)
- [NOG protein co-treated with Phenylmercuric Acetate co-treated with the compound co-treated with 4-(5-benzo(1,3)dioxol-5-yl-4-pyridin-2-yl-1H-imidazol-2-yl)benzamide] results in decreased expression of FHL1 mRNA (PMID 27188386)
- [NOG protein co-treated with mercuric bromide co-treated with the compound co-treated with 4-(5-benzo(1,3)dioxol-5-yl-4-pyridin-2-yl-1H-imidazol-2-yl)benzamide] results in decreased expression of FHOD3 mRNA (PMID 27188386)
- [NOG protein co-treated with Panobinostat co-treated with the compound co-treated with 4-(5-benzo(1,3)dioxol-5-yl-4-pyridin-2-yl-1H-imidazol-2-yl)benzamide] results in decreased expression of FHOD3 mRNA (PMID 27188386)
- [NOG protein co-treated with p-Chloromercuribenzoic Acid co-treated with the compound co-treated with 4-(5-benzo(1,3)dioxol-5-yl-4-pyridin-2-yl-1H-imidazol-2-yl)benzamide] results in decreased expression of FHOD3 mRNA (PMID 27188386)
- [NOG protein co-treated with Phenylmercuric Acetate co-treated with the compound co-treated with 4-(5-benzo(1,3)dioxol-5-yl-4-pyridin-2-yl-1H-imidazol-2-yl)benzamide] results in decreased expression of FHOD3 mRNA (PMID 27188386)
- [NOG protein co-treated with trichostatin A co-treated with the compound co-treated with 4-(5-benzo(1,3)dioxol-5-yl-4-pyridin-2-yl-1H-imidazol-2-yl)benzamide] results in decreased expression of FHOD3 mRNA (PMID 27188386)
- [NOG protein co-treated with Valproic Acid co-treated with the compound co-treated with 4-(5-benzo(1,3)dioxol-5-yl-4-pyridin-2-yl-1H-imidazol-2-yl)benzamide] results in decreased expression of FHOD3 mRNA (PMID 27188386)
- [NOG protein co-treated with Vorinostat co-treated with the compound co-treated with 4-(5-benzo(1,3)dioxol-5-yl-4-pyridin-2-yl-1H-imidazol-2-yl)benzamide] results in decreased expression of FHOD3 mRNA (PMID 27188386)
- [NOG protein co-treated with entinostat co-treated with the compound co-treated with 4-(5-benzo(1,3)dioxol-5-yl-4-pyridin-2-yl-1H-imidazol-2-yl)benzamide] results in increased expression of FIBCD1 mRNA (PMID 27188386)
- [NOG protein co-treated with Phenylmercuric Acetate co-treated with the compound co-treated with 4-(5-benzo(1,3)dioxol-5-yl-4-pyridin-2-yl-1H-imidazol-2-yl)benzamide] results in increased expression of FIBIN mRNA (PMID 27188386)
- [NOG protein co-treated with Vorinostat co-treated with the compound co-treated with 4-(5-benzo(1,3)dioxol-5-yl-4-pyridin-2-yl-1H-imidazol-2-yl)benzamide] results in increased expression of FIBIN mRNA (PMID 27188386)
- [NOG protein co-treated with trichostatin A co-treated with the compound co-treated with 4-(5-benzo(1,3)dioxol-5-yl-4-pyridin-2-yl-1H-imidazol-2-yl)benzamide] results in decreased expression of FIG4 mRNA (PMID 27188386)
- [NOG protein co-treated with trichostatin A co-treated with the compound co-treated with 4-(5-benzo(1,3)dioxol-5-yl-4-pyridin-2-yl-1H-imidazol-2-yl)benzamide] results in increased expression of FIGN mRNA (PMID 27188386)
- [NOG protein co-treated with Phenylmercuric Acetate co-treated with the compound co-treated with 4-(5-benzo(1,3)dioxol-5-yl-4-pyridin-2-yl-1H-imidazol-2-yl)benzamide] results in decreased expression of FIGNL1 mRNA (PMID 27188386)
- [NOG protein co-treated with p-Chloromercuribenzoic Acid co-treated with the compound co-treated with 4-(5-benzo(1,3)dioxol-5-yl-4-pyridin-2-yl-1H-imidazol-2-yl)benzamide] results in decreased expression of FILIP1 mRNA (PMID 27188386)
- [NOG protein co-treated with Phenylmercuric Acetate co-treated with the compound co-treated with 4-(5-benzo(1,3)dioxol-5-yl-4-pyridin-2-yl-1H-imidazol-2-yl)benzamide] results in decreased expression of FILIP1 mRNA (PMID 27188386)

Compound: dorsomorphin (MeSH C516138)
